Complex: Nucleolar ribonuclease P complex
Organism: Drosophila melanogaster
Complex Portal accession: CPX-2637
Also called: RNASEP-N complex

Responsible for the 5' endonucleolytic cleavage of precursor tRNAs (pre-tRNAs), catalyzing phosphodiester bond hydrolysis to remove approximately 12 leader nucleotides to yield mature tRNAs. The RNA subunit of the nucleolar RNase P is a catalytically active ribozyme that is capable of both recognizing and cleaving substrates efficiently and accurately.

Gene Ontology: tRNA binding (GO:0000049); tRNA 5'-leader removal (GO:0001682); ribonuclease P activity (GO:0004526); nucleus (GO:0005634); nucleolar ribonuclease P complex (GO:0005655)

Components:
1. Rpp14a (UniProt A8JRG8)
2. UniProt EBI-34603663
3. Rpp25 (UniProt Q0E9N4)
4. Rpp20 (Ribonuclease P protein subunit p20, UniProt Q2MGL3)
5. Pop1 (UniProt Q7KVW2)
6. Rpp21 (UniProt Q86B65)
7. Rpp14b (UniProt Q9VAA7)
8. Rpp30 (UniProt Q9VPM0)
9. Pop4 (UniProt Q9VSC6)
10. Pop5 (UniProt Q9VVE0)

Evidence: biological system reconstruction evidence based on inference from background scientific knowledge used in manual assertion (ECO:0005547)
References: PMID 31287870